MERTK: innate immunity interactions
Curated in InnateDB. Organism: Homo sapiens.

- AXL interacts with MERTK (physical association). surface plasmon resonance, PMID 9160883
- FOXA1 interacts with MERTK (physical association; MERTK dna). chromatin immunoprecipitation assay, epithelial cell, prostate cancer cell line, PMID 25127374
- GAS6 interacts with MERTK (physical association). surface plasmon resonance, PMID 9160883
- IKBKG interacts with MERTK (physical association). protein array, PMID 20098747
- MERTK interacts with GRB2 (physical association). two hybrid, PMID 12920122
- MERTK interacts with MERTK (phosphorylation reaction). in-gel kinase assay, fibroblast, kidney, PMID 8702477
- VAV1 interacts with MERTK (physical association). pull down, PMID 12920122; two hybrid, PMID 12920122